Foamy phagocyte polarization follows a triphasic pattern
The physiology of foamy phagocytes in multiple sclerosis. Elien Grajchen, et al. Acta Neuropathol Commun. 2018;6:124. PMC6240956, F3

Foamy phagocyte polarization follows a triphasic pattern. Uptake of myelin initially promotes the induction of a disease-promoting phenotype of phagocytes, characterized by an increased release of inflammatory and toxic mediators, and reduced production of anti-inflammatory factors (phase I). The induction of this phenotype likely relies on the rapid activation of the FAK/PI3K/Akt/NF-κB signaling pathway following ligation of the complement receptor 3 (CR3). In time, intracellular processing of myelin will generate lipid metabolites capable of activating the anti-inflammatory liver X receptor (LXR) and peroxisome proliferator-activated receptor (PPAR). Activation of these nuclear receptors will repress the inflammatory transcriptional profile in macrophages (phase II). With aging, an inability of phagocytes to process and efflux the enormous amounts of intracellular cholesterol-rich myelin debris results in the formation of cholesterol crystals that activate the NLRP3 inflammasome (phase III)

Automatic matches of the figure's words to Homo sapiens gene names (unchecked): IFNG, IL1B, IL10, IL6, ARG1, IL16
